BGLF5+UBA52
Organism: Homo sapiens
Identifier: complex of P03217_P62987

Regulation collected from pathway and interaction resources:
- ADRM1+PSMA1+PSMA2+PSMA3+PSMA4+PSMA5+PSMA6+PSMA7+PSMB1+PSMB2+PSMB3+PSMB4+PSMB5+PSMB6+PSMB7+PSMC1+PSMC2+PSMC3+PSMC4+PSMC5+PSMC6+PSMD1+PSMD11+PSMD12+PSMD13+PSMD14+PSMD2+PSMD3+PSMD4+PSMD6+PSMD7+PSMD8+SEM1 complex inhibits BGLF5+UBA52 [SIGNOR; PMID 15571818]